Pathway figure: In vivo production of different CS types
Paper: Complete biosynthesis of a sulfated chondroitin in Escherichia coli. Abinaya Badri, et al. Nat Commun. 2021;12:1389. PMC7925653, F1
Automatic matches of the figure's words to Homo sapiens gene names (unchecked): HK1, GCK, HK2, HK3, REG3A, ASAP2, MRPS30, PAPOLA, PDAP1, TUSC2, ASAP1, PTPN5, MTCO2P12, ATP8A2

Caption: a Biosynthetic pathway for chondroitin production from glucose. The parts marked in red are absent in common lab strains of E. coli. b Schematic of microbial CS production from minimal nutrient media using recombinant E. coli.
